Cilia-dependent mTOR signaling
Primary Cilium-Dependent Signaling Mechanisms. Rajasekharreddy Pala, et al. Int J Mol Sci. 2017 Nov;18(11):2272. PMC5713242, F8

Cilia-dependent mTOR signaling. Flow shear stress mediates the bending of primary cilia and inhibition of mTORC1. Tumor suppressor kinase (LKB1) and AMP-dependent protein kinase (AMPK) are found in the cilia and basal body. Upon cilium bending by fluid flow, LKB1 is activated and transported into the basal body, where AMPK is phosphorylated. Furthermore, AMPK phosphorylates TSC2 to activate the TSC1–TSC2 complex. In turn, TSC1–TSC2 stimulates the GTPase activity of Rheb, preventing it from activating mTORC1. Otherwise, AMPK could also directly antagonize mTORC1. Polycystin-1 (PC1) may also exert its inhibitory effect on the mTORC1 pathway through its known interaction with TSC2. The T bars denote inhibition of protein function.

Text mining of the figure suggests these Homo sapiens genes: TSC1, TSC2, RHEB
Text mining of the figure suggests these Mus musculus genes: Tsc1, Tsc2, Rheb
